Organism: Saccharomyces cerevisiae S288C
Assembly: Heterodimer

Components:
SRP1 (Importin subunit alpha, UniProt Q02821), 1 copy
KAP95 (Importin subunit beta-1, UniProt Q06142), 1 copy

Evidence: physical interaction evidence used in manual assertion (ECO:0000353); intact:EBI-1173514
References: PMID 9412461

Complex: Importin complex, KAP60-KAP95
Complex Portal accession: CPX-1068
Also called: Importin complex alpha-beta; Karyopherin complex; IMA5-IMB1 complex

A nuclear import complex that functions as a nuclear import receptor for proteins containing a nuclear localisation signal (NLS). Subunit SRP1 specifically and directly binds to substrates containing either a simple or bipartite NLS motif. Docking of the importin/substrate complex to the nuclear pore complex (NPC) is mediated by KAP95. KAP95 binds to nucleoporin FxFG repeats and the complex is subsequently translocated through the pore by an energy requiring, GSP1-dependent mechanism. At the nucleoplasmic side of the NPC, GSP1-GTP (P32835) binds to KAP95, the three components separate and SRP1 and KAP95 are re-exported from the nucleus to the cytoplasm where GTP is hydrolysed. The directionality of nuclear import is thought to be conferred by an asymmetric distribution of the GTP- and GDP-bound forms of GSP1 between the cytoplasm and nucleus.

Gene Ontology: cytosol (GO:0005829); import into nucleus (GO:0051170); nuclear import signal receptor activity (GO:0061608); NLS-dependent protein nuclear import complex (GO:0042564); nuclear envelope (GO:0005635)